Pathway figure: Signaling pathways involved in the antihypertrophic effects of GHRH in vitro
Paper: Growth hormone-releasing hormone attenuates cardiac hypertrophy and improves heart function in pressure overload-induced heart failure. Iacopo Gesmundo, et al. Proc Natl Acad Sci U S A. 2017 Nov 7;114(45):12033-12038. PMC5692579, F4

Caption: Signaling pathways involved in the antihypertrophic effects of GHRH in vitro. Antihypertrophic actions of GHRH include GHRH-R–dependent activation of the AC/cAMP/PKA pathway (Left). GHRH inhibits PE-induced signaling by blocking the α1-AR/Gq pathway and its downstream effectors (Right). GHRH also counteracts the increase in Epac1 by PE through activation of PKA and inhibition of Epac1-induced hypertrophic pathways (Center). Cross-talk mechanisms between β1-AR/Gαs/Epac1 and α1-AR/Gq signaling are shown. “+” and “−” indicate stimulatory and inhibitory effects, respectively; interrupted lines indicate indirect effects. Abbreviations: Cn, calcineurin; DAG, diacylglycerol; Epac1, exchange protein directly activated by cAMP; GSK-3β, glycogen synthase kinase-3 β; HDACs, class II histone deacetylases; IP3, inositol trisphosphate; MAPKs, mitogen-activated protein kinases; NFAT, nuclear factor of activated T cells; PLN(Ser16) phospholamban at serine 16; PLN(Thr17) phospholamban at threonine 17.
